Infection with Enterobacteria

Organism: Homo sapiens
Source: Reactome R-HSA-9640148; GO: biological process involved in interaction with host (GO:0051701)

Colonization of the gut with members of the Enterobacteriaceae family is unavoidable, as is the subsequent translocation to the urogenital tract. Infection is caused by strains with the ability to invade tissue, or when toxins are secreted. According to the WHO there are 4.5 billion cases of infection with enterobacteria every year, of which 1.9 million end in death, a number that would be much higher without antibiotics. Pneumonia and blood stream infections have the highest mortality. Gut bacteria translocate to and establish themselves in the airways by aspiration, hematogenous spread, or extension from adjacent infected structures, such as the sinuses or pleural space (W. Lee Hand & J. W. Smith, Immunology of Enterobacterial Infections; Chapter 10 in Immunology of Human Infection I, ed. A.J. Nahmias & R.J. O'Reilly, Springer Science & Business Media 2013; Hui, Leung & Padwal, Approach to Internal Medicine: A Resource Book for Clinical Practice, Edition 4, Springer 2015; Calderaro et al., 2022).
As part of the environment and the gut microbiome, most members of the Enterobacteriaceae family are harmless. Pathogenic strains differ from commensals in having specific additional functions, like producing toxins and enzymes that destroy cells. They also defend themselves against the human immune system and antibiotics by the expression or overexpression of, e.g., siderophores, beta-lactamases, and fimbriae that allow them to hook onto suitable tissue and construct hard to remove biofilms. This makes enterobacteria the leading cause of diarrhea, urinary tract infection, and pneumonia, but also septicemia, peritonitis, meningitis, and device-associated infections (Ronald, 2002; O'Hara et al., 2000; Bidet et al., 2012; Pitout, 2012). Through extensive exchange of genetic information on mobile elements like plasmids and the simultaneous global use of antibiotics, strains have emerged that are difficult to treat (Su et al. 2007, Sedláková et al. 2014, Sheu et al. 2019, Sampaio & Gales 2016).
PMID: 23178140, 11023955, 27825605, 36144458, 30761114, 22294983, 18093140, 25027417, 12113867

Part of: Bacterial Infection Pathways
Sub-pathways:
- Secretion of toxins
- Biofilm formation
- Action of antimicrobials and antimicrobial resistance
- Metal ion assimilation from the host
- Enterobacterial factors antagonize host defense

Genes (sub-pathways included) (17): CALM1, CALM2, CALM3, CASP4, EPCAM, GBP1, GBP2, GBP4, GBP6, HBA1, HBB, RPS27A, UBA52, UBB, UBC, UBE2D2, UPK1A
Escherichia coli genes: AAC(6')-Ib, bla, chuA, draE, eltA, eltB, fyuA, hbp, hlyA, hlyB, hlyD, iutA, oqxA, papGI, pef, qnr, rrsA, sta1, sta2, sta3, tetA, tetB, yhjR
Escherichia coli K-12 genes: acrA, acrB, acrD, bamA, bamB, bamC, bamD, bamE, bcsA, bcsB, bcsC, bcsE, bcsG, bcsQ, csgA, degP, dppA, dppB, dppC, dppD, dppF, dsbA, emrE, entS, exbB, exbD, fecA, fecB, fecC, fecD, fecE, feoA, feoB, fepA, fepB, fepC, fepD, fepG, fes, fhuB, fhuC, fhuD, fimH, fkpA, gdx, gyrA, gyrB, hlyE, lepB, macA, macB, mdfA, mdtA, mdtB, mdtC, mdtE, mdtF, mppA, mrcB, secA, secE, secG, secY, skp, surA, tolC, tonB, yqjH, yqjI, znuA, znuB, znuC
Escherichia coli ETEC H10407 genes: gspC2, gspD2, gspS2
Escherichia coli 536 genes: sfaS
Klebsiella pneumoniae genes: KPC-2, U33121, armA, bla, blaSHV-12, mrkD, rmtB, rmtC, rmtD, rmtF, rmtG, rmtH
Escherichia coli UTI89 genes: UTI89_C2180, ybtP
Escherichia coli O157:H7 genes: efeB, efeO, efeU, nleF
Escherichia coli O127:H6 str. E2348/69 genes: espC
Shigella flexneri genes: ipaH9.8, ospC3